Prostaglandin E2
KEGG compound C00584
Also called: (5Z,13E)-(15S)-11alpha,15-Dihydroxy-9-oxoprosta-5,13-dienoate; Dinoprostone; PGE2

Properties
  Formula: C20H32O5
  Exact mass: 352.2250
  Mol weight: 352.46

Reactions
  Prostaglandin H2 <=> Prostaglandin E2 (R02265, EC 5.3.99.3)
  Prostaglandin E2 + NAD+ <=> (5Z,13E)-11alpha-Hydroxy-9,15-dioxoprost-5,13-dienoate + NADH + H+ (R02580, EC 1.1.1.141)
  Prostaglandin F2alpha + NADP+ <=> Prostaglandin E2 + NADPH + H+ (R02581, EC 1.1.1.184, 1.1.1.189)
  Prostaglandin E2 <=> Prostaglandin A2 + H2O (R02583)

Pathways
  Arachidonic acid metabolism (map00590)
  Metabolic pathways (map01100)
  cAMP signaling pathway (map04024)
  Neuroactive ligand-receptor interaction (map04080)
  Efferocytosis (map04148)
  C-type lectin receptor signaling pathway (map04625)
  Serotonergic synapse (map04726)
  Inflammatory mediator regulation of TRP channels (map04750)
  Oxytocin signaling pathway (map04921)
  Regulation of lipolysis in adipocytes (map04923)
  Renin secretion (map04924)
  Bile secretion (map04976)
  Leishmaniasis (map05140)
  African trypanosomiasis (map05143)
  Amoebiasis (map05146)
  Human cytomegalovirus infection (map05163)
  Human papillomavirus infection (map05165)
  Pathways in cancer (map05200)
  Rheumatoid arthritis (map05323)

Networks
  Efferocytosis (nt06535)

Classification
  Compounds with biological roles > Lipids > Eicosanoids > Prostaglandins
  Lipids > FA  Fatty acyls > FA03 Eicosanoids > FA0301 Prostaglandins

Comment
  Same as: D00079

Cross-references
  CAS: 363-24-6
  PubChem: 3863
  LIPIDMAPS: LMFA03010003
  PDB-CCD: P2E[PDBj]
  NIKKAJI: J9.243F
